# The Amino Acid-Polyamine-Organocation (APC) Family (TC 2.A.3) (part 3 of 3)

Transporter Classification Database family. Class 2: Electrochemical Potential-driven Transporters; subclass 2.A: Porters (uniporters, symporters, antiporters). Superfamily: APC Superfamily. 166 transport systems.

2.A.3.8.22  Y+L amino acid transporter 1 (Monocyte amino acid permease 2) (MOP-2) (Solute carrier family 7 member 7) (y(+)L-type amino acid transporter 1) (Y+LAT1) (y+LAT-1). It transports cationic amino acids such as arginine and lysine out of the cell. Arginine, in particular, is critical for T-cell activation and function in the immune response, and Y+L plays a role in the pathogenesis of T-cell acute lymphoblastic leukemia (Ji et al. 2018).
  Example: SLC7A7 of Homo sapiens [Animals]
  Substrates: L-lysine, alpha-amino acid, arginine, histidine
  Protein: SLC7A7 (Q9UM01) - Y+L amino acid transporter 1 - Homo sapiens (Human) - 14 TMS - Basolateral cell membrane / Multi-pass membrane protein
  PMIDs: 9829974, 9878049, 10080183, 10737982, 14702039, 15489334, 11078698, 11742806, 14603368, 15280038, 17329401, 17197568, 10080182, 10631139, 10655553, 12402335, 15756301, 15776427, 16959974, 17764084

2.A.3.8.23  Y+L amino acid transporter 2 (Cationic amino acid transporter, y+ system) (Solute carrier family 7 member 6) (y(+)L-type amino acid transporter 2) (Y+LAT2) (y+LAT-2). Transports certain thyroid hormones and their derivatives as well as multiple amino acids(Krause and Hinz 2017).
  Example: SLC7A6 of Homo sapiens [Animals]
  Substrates: alpha-amino acid, thyroid hormone
  Protein: SLC7A6 (Q92536) - Y+L amino acid transporter 2 - Homo sapiens (Human) - 12 TMS - Basolateral cell membrane / Multi-pass membrane protein
  PMIDs: 9829974, 9039502, 17974005, 15489334, 11078698, 10903140, 11311135, 11742806, 14603368, 15280038, 15756301, 16785209, 17329401, 17197568

2.A.3.8.24  Solute carrier family 7 member 13 (Sodium-independent aspartate/glutamate transporter 1) (X-amino acid transporter 2)
  Example: SLC7A13 of Homo sapiens [Animals]
  Substrates: glutamate(2-), aspartate(2-)
  Protein: SLC7A13 (Q8TCU3) - Solute carrier family 7 member 13 - Homo sapiens (Human) - 13 TMS - Membrane / Multi-pass membrane protein
  PMIDs: 11943479, 14702039, 15489334

2.A.3.8.25  Large neutral amino acids transporter small subunit 1 (4F2 light chain) (4F2 LC) (4F2LC) (CD98 light chain; SLC3A2; LAT1) (Integral membrane protein E16) (L-type amino acid transporter 1) (hLAT1) (Solute carrier family 7 member 5) (y+ system cationic and neutral amino acid transporter). The heavy chain, CD98hc, modulates integrin signaling, plays a role in cell-to-cell fusion, and is essential for Brucella infection (Keriel et al. 2015). In addition to several large neutral L-amino acids, Lat1 in conjunction with 4F2hc, transports S-nitroso-L-cysteine (Li and Whorton 2007), is important for transport of certain drugs into the brain, and is important for cancer (Lee et al. 2019). LAT1/CD98 mediates a Na+ and pH-independent antiport of amino acids (Scalise et al. 2018). It has been demonstrated that the preferred substrate is histidine, but many large amino acids are also sustrates. CD98 is not required for transport, being plausibly involved in routing LAT1 to the plasma membrane. Homology models have been built on the basis of the AdiC transporter from E.coli. Crucial residues for substrate recognition and gating have been identified using a combined approach of bioinformatics and site-directed mutagenesis coupled to functional assays. LAT1 is involved in important human diseases such as neurological disorders and cancer (Scalise et al. 2018). The cryo-EM structure of the human LAT1-CD98hc heterodimer at 3.3-A resolution has been determined (Lee et al. 2019). LAT1 features a canonical Leu T-fold and exhibits an unusual loop structure on transmembrane helix 6, creating an extended cavity that might accommodate bulky amino acids and drugs. CD98hc engages with LAT1 through extracellular, transmembrane and putative cholesterol-mediated interactions. The SLC7A5 (LAT1) gene, which encodes the main transmembrane transporter of large neutral amino acids and of thyroid hormones, exists as variants, one of which is responsible for obesity in patients with phenylketonuria (Bik-Multanowski et al. 2020). SLC7A5 functions in mTORC1 ativation in late endosomes (Jin et al. 2021). It is the main transporter for phenylalanine, and management precautions for risk of obesity are necessary among infants with PKU carrying the rs113883650 variant of the LAT1 gene (Bik-Multanowski et al. 2022). CD98hc is expressed in pancreatic ductal adenocarcinomas in increased amounts (Bianconi et al. 2022). Human LAT1 (SLC7A5) transports amino acids, thyroid hormones, and drugs such as the Parkinson's disease drug levodopa (L-Dopa). It is found in the blood-brain barrier, testis, bone marrow, and placenta, and its dysregulation has been associated with various neurological diseases, such as autism and epilepsy, as well as cancer (Hutchinson et al. 2022). The inhibitor specificities of LAT1 have been described (Hutchinson et al. 2022). SLC7A5 and SLC7A11 can be manipuated to eliminate the barrier to successful CAR-T therapy (Panetti et al. 2022). Targeting glutamine metabolic reprogramming of SLC7A5 enhances the efficacy of anti-PD-1 in triple-negative breast cancer (Huang et al. 2023). The human LAT1-4F2hc (SLC7A5-SLC3A2) transporter complex has been implicated in physiological and pathophysiological characteristics (Kahlhofer and Teis 2022). Four cholesterol-binding sites (CHOL1-4) were identified in a recent LAT1-apo inward-open conformation cryo-EM structure. Hutchinson and Schlessinger 2024 explored the interactions between LAT1 and cholesterol. Their findings suggested that CHOL3 forms the most stable and favorable interactions within LAT1. Fat mass and obesity-associated protein (FTO) mediated m6A modification of circFAM192A promotes gastric cancer proliferation by suppressing SLC7A5 decay (Wu et al. 2024). FXR, MRP-1 and SLC7A5 are new targets for the treatment of hepatocellular carcinoma (Zhang et al. 2024). LAT1 supports mitotic progression through Golgi unlinking in an amino acid transport activity-independent manner (Yanagida et al. 2024).
  Example: SLC7A5 of Homo sapiens [Animals]
  Substrates: alpha-amino acid, histidine, phenylalanine, thyroid hormone
  Protein: SLC7A5 (Q01650) - Large neutral amino acids transporter small subunit 1 - Homo sapiens (Human) - 12 TMS - Cytoplasm
  Structures: 6IRS, 6IRT, 6JMQ
  PMIDs: 9751058, 10049700, 10072483, 11557028, 15489334, 1597461, 10391915, 10574970, 11311135, 11389679, 11564694, 11742812, 12117417, 12225859, 12824232, 15302935, 16027961, 15769744, 16097034, 16496379, 18781797, 18262359, 19369195, 21269460

2.A.3.8.26  Unchracterized transporter
  Example: Uncharacterized permease of Streptomyces coelicolor [Actinobacteria]
  Protein: Q9L1J2 - Putative amino acid transporter - Streptomyces coelicolor (strain ATCC BAA-471 / A3(2) / M145) - 12 TMS

2.A.3.8.27  Amino acid transporter 6 (AAT-6). Interacts with NRFL-1, the C. elegans NHERF orthologue to promote localization to the intestinal luminal membrane (Hagiwara et al. 2012).
  Example: AAT-6 of Caenorhabditis elegans [Animals]
  Substrates: alpha-amino acid
  Protein: aat-6 (Q22397) - Amino acid transporter protein 6 - Caenorhabditis elegans - 11 TMS

2.A.3.8.28  Serine/threonine exchanger, SteT
  Example: SteT of Cecembia lonarensis [Bacteriodetes]
  Substrates: L-threonine, serine
  Protein: K1M2K1 - Serine/threonine exchanger SteT - Cecembia lonarensis LW9 - 12 TMS

2.A.3.8.29  Cationic amino acid transporter, y+LAT1. 95% identical to a characterized carp orthologue (Yang et al. 2013).
  Example: y+LAT1 cationic amino acid transporter of Danio rerio (Zebra fish) [Animals]
  Substrates: alpha-amino acid
  Protein: F1R8V8 - Uncharacterized protein - Danio rerio (Zebrafish) - 13 TMS

2.A.3.8.30  Putative amino acid porter of 512 aas and 14 TMSs.
  Example: Amino acid porter of Sulfolobus islandica [Crenarchaea]
  Substrates: alpha-amino acid
  Protein: C3N8F9 - Amino acid transporter, putative - Sulfolobus islandicus (strain Y.G.57.14 / Yellowstone #1) - 14 TMS

2.A.3.8.31  Putative polyamine transporter of 537 aas and 12 TMSs
  Example: Putative polyamine porter of Mycoplasma (Acholeplasma) florum [Tenericutes]
  Substrates: polyamine macromolecule
  Protein: Q6F2A1 - Putrescine/ornithine APC transporter - Mesoplasma florum (strain ATCC 33453 / NBRC 100688 / NCTC 11704 / L1) - 12 TMS

2.A.3.8.32  Large neutral amino acid transporter, CD98lc (LAT), of 442 aas. Functions with CD98hc (TC# 8.A.9.2.3) (Reynolds et al. 2009). CD98hc also modulates integrin signaling (Prager et al. 2007), plays a role in cell-to-cell fusion, and is essential for Brucella infection (Keriel et al. 2015).
  Example: CD98lc of Drosophila melanogaster [Animals]
  Substrates: alpha-amino acid
  Protein: D3DMK0 - MIP16009p1 - Drosophila melanogaster (Fruit fly) - 12 TMS

2.A.3.8.33  
  Protein: Q8QL47.1

Subfamily 2.A.3.9: The Spore Germination Protein (SGP) Family

2.A.3.9.1  Spore germination protein A2 (AB) (amino acid [L-alanine] receptor.) GerAA, GerAB and GerAC form a receptor complex in the spore inner membrane. GerAC is a lipoprotein (Cooper and Moir, 2011). GerAB is an α-helical transmembrane protein containing a water channel. Alanine binds transiently to specific sites on GerAB, initiating L-alanine-mediated signaling by GerAB, which facilitates early events in spore germination (Blinker et al. 2021).
  Example: GerAB of Bacillus subtilis (P07869) [Gram-positive bacteria]
  Substrates: L-alanine
  Protein: gerAB (P07869) - Spore germination protein A2 - Bacillus subtilis (strain 168) - 10 TMS - Cell membrane / Multi-pass membrane protein
  PMIDs: 3110007, 9639930, 9384377, 8382989
  Pfam: PF03845

2.A.3.9.2  Spore germination protein B2 (BB) (amino acid [D-alanine and L-asparagine] receptor)
  Example: GerBB of Bacillus subtilis [Gram-positive bacteria]
  Substrates: D-alanine, L-asparagine
  Protein: gerBB (P39570) - Spore germination protein B2 - Bacillus subtilis (strain 168) - 10 TMS - Cell membrane / Multi-pass membrane protein
  PMIDs: 8012571, 9384377, 19383706
  Pfam: PF03845

2.A.3.9.3  Spore germination protein K2 (KB) (probable amino acid receptor)
  Example: GerKB of Bacillus subtilis [Gram-positive bacteria]
  Substrates: alpha-amino acid
  Protein: gerKB (P49940) - Spore germination protein KB - Bacillus subtilis (strain 168) - 10 TMS - Cell membrane / Multi-pass membrane protein
  PMIDs: 8969502, 9384377
  Pfam: PF03845

2.A.3.9.4  Spore germination protein YndE
  Example: YndE of Bacillus subtilis [Bacilli]
  Protein: yndE (O31809) - Spore germination protein YndE - Bacillus subtilis (strain 168) - 10 TMS - Cell membrane / Multi-pass membrane protein
  PMIDs: 9384377, 10762253
  Pfam: PF03845

2.A.3.9.5  Spore germination protein of 368 aas and 10 TMSs. Maps adjacent to a putative ABC transporter of unknown specificity (F8FLY8, F8FLY7, F8FLY5).
  Example: SGP of Paenibacillus mucilaginosus [Firmicutes]
  Protein: F8FLY4 - Spore germination protein - Paenibacillus mucilaginosus (strain KNP414) - 10 TMS

Subfamily 2.A.3.10: The Yeast Amino Acid Transporter (YAT) Family

2.A.3.10.1  High affinity histidine permease (also implicated in Mn2+ efflux; Co2+, Ni2+, Zn2+ and Cu2+ uptake)
  Example: Hip1 of Saccharomyces cerevisiae (P06775) [Yeast, fungi]
  Substrates: cobalt(2+), copper(2+), manganese(2+), nickel(2+), zinc(2+), histidine
  Protein: HIP1 (P06775) - Histidine permease - Saccharomyces cerevisiae (strain ATCC 204508 / S288c) (Baker's yeast) - 12 TMS - Membrane / Multi-pass membrane protein
  PMIDs: 3905514, 7645350, 9169869, 14562106, 16847258
  Pfam: PF00324

2.A.3.10.2  General amino acid permease (all L-amino acids and some D-amino acids as well as β-alanine, polyamines and GABA). Systematic mutational analysis of the intracellular regions of yeast Gap1 permease revealed multiple intracellular regions involved in its secretion, transport activity, and down-regulation (Igarashi and Kashiwagi 2010; Merhi et al., 2011). GAP1 is a "transceptor", fuctioning in both transport and reception, necessary for cAMP-independent activation of the Protein Kinase A pathway under conditions of re-addition of amino acids to cells previously starved for amino acids (Diallinas 2017).
  Example: Gap1 of Saccharomyces cerevisiae (P19145) [Yeast]
  Substrates: polyamine macromolecule, beta-alanine, gamma-aminobutyric acid
  Protein: GAP1 (P19145) - General amino-acid permease GAP1 - Saccharomyces cerevisiae (strain ATCC 204508 / S288c) (Baker's yeast) - 12 TMS - Membrane / Multi-pass membrane protein
  PMIDs: 2194797, 8196765, 17322287, 10467005, 10373490, 12872131, 14557538, 16847258
  Pfam: PF00324

2.A.3.10.3  Proline permease
  Example: Put4 of Saccharomyces cerevisiae (P15380) [Yeast]
  Substrates: proline
  Protein: PUT4 (P15380) - Proline-specific permease - Saccharomyces cerevisiae (strain ATCC 204508 / S288c) (Baker's yeast) - 12 TMS - Membrane / Multi-pass membrane protein
  PMIDs: 2687114, 8948102, 9169874, 10654085
  Pfam: PF00324

2.A.3.10.4  Arginine permease
  Example: Can1 of Saccharomyces cerevisiae (P04817) [Yeast]
  Substrates: arginine
  Protein: CAN1 (P04817) - Arginine permease CAN1 - Saccharomyces cerevisiae (strain ATCC 204508 / S288c) (Baker's yeast) - 12 TMS - Membrane / Multi-pass membrane protein
  PMIDs: 3327612, 3900064, 9169868, 10654085, 15665377, 17563356
  Pfam: PF00324

2.A.3.10.5  High affinity glutamine permease
  Example: Gnp1 of Saccharomyces cerevisiae (P48813) [Yeast]
  Substrates: glutamine
  Protein: GNP1 (P48813) - High-affinity glutamine permease - Saccharomyces cerevisiae (strain ATCC 204508 / S288c) (Baker's yeast) - 12 TMS - Mitochondrion membrane / Multi-pass membrane protein
  PMIDs: 8660458, 9169867, 10467005, 10654085, 11875433, 14562106, 12872131, 14576278, 16847258, 17330950, 17563356, 18407956
  Pfam: PF00324

2.A.3.10.6  Leu/Val/Ile amino acid permease
  Example: Bap2 of Saccharomyces cerevisiae (P38084) [Yeast]
  Substrates: L-isoleucine, leucine, valine
  Protein: BAP2 (P38084) - Leu/Val/Ile amino-acid permease - Saccharomyces cerevisiae (strain ATCC 204508 / S288c) (Baker's yeast) - 12 TMS - Membrane / Multi-pass membrane protein
  PMIDs: 7813418, 7495881, 10467005, 10654085, 14562106, 16847258, 17330950, 17563356, 18407956
  Pfam: PF00324

2.A.3.10.7  Asn/Gln permease
  Example: Agp1 of Saccharomyces cerevisiae (P25376) [Yeast]
  Substrates: asparagine, glutamine
  Protein: AGP1 (P25376) - General amino acid permease AGP1 - Saccharomyces cerevisiae (strain ATCC 204508 / S288c) (Baker's yeast) - 12 TMS - Cell membrane / Multi-pass membrane protein
  PMIDs: 1574125, 9573211, 10467005, 10654085, 9891035, 11154269, 12844361, 14562106, 14697254, 15126393, 16751107, 16847258, 18407956
  Pfam: PF00324

2.A.3.10.8  Tryptophan permease, Tat2. Regulated via endocytosis by ATP-binding Cassette Transporters, Pdr5 (3.A.1.205.1) and Yor1 (3.A.208.3) as well as a seven-transmembrane protein, RSB1 (9.A.27.1.2) (Johnson et al., 2010). Residues involved in binding and catalysis have been identified (Kanda and Abe 2013). residues and regions important for proper folding and ER retention have been identified (Mochizuki et al. 2015). Tat2 may be a target of the anti-fungal agent, glabridine (Kalli et al. 2023).
  Example: Tat2 of Saccharomyces cerevisiae (P38967) [Yeast]
  Substrates: tryptophan
  Protein: TAT2 (P38967) - Tryptophan permease - Saccharomyces cerevisiae (strain ATCC 204508 / S288c) (Baker's yeast) - 12 TMS - Membrane / Multi-pass membrane protein
  PMIDs: 7523855, 8058037, 9169874, 10467005, 10654085, 14562106, 16847258
  Pfam: PF00324

2.A.3.10.9  Val/Tyr/Trp permease
  Example: Val1 (Tat1) of Saccharomyces cerevisiae (P38085) [Yeast]
  Substrates: valine, tryptophan, tyrosine
  Protein: TAT1 (P38085) - Valine/tyrosine/tryptophan amino-acid permease 1 - Saccharomyces cerevisiae (strain ATCC 204508 / S288c) (Baker's yeast) - 12 TMS - Membrane / Multi-pass membrane protein
  PMIDs: 7523855, 7813418, 7985423, 10467005, 11875433, 14562106, 14557538, 15665377, 16847258, 17330950, 17287358, 17563356, 18407956
  Pfam: PF00324

2.A.3.10.10  Lysine permease of 611 aas and 13 putative TMSs, Lyp1. Extracellular loops affect either the localization or activity of Lyp1. Half of the mutants are located in the extension of extracellular loop 3 or in a predicted alpha-helix in extracellular loop 4 (Van't Klooster et al. 2020). Phosphatidylserine and ergosterol are essential for Lyp1 function, and the transport activity displays a sigmoidal relationship with the concentration of these lipids. Lyp1 requires a relatively high fraction of lipids with one or more unsaturated acyl chains. Possibly a narrow band of lipids immediately surrounding the transmembrane stalk of a model protein allows conformational changes in the protein (Van't Klooster et al. 2020).
  Example: Lyp1 of Saccharomyces cerevisiae (P32487) [Yeast]
  Substrates: lysine
  Protein: LYP1 (P32487) - Lysine-specific permease - Saccharomyces cerevisiae (strain ATCC 204508 / S288c) (Baker's yeast) - 12 TMS - Membrane / Multi-pass membrane protein
  PMIDs: 8368011, 8740425, 9169873, 10654085, 14562106, 12872131, 15665377, 16847258, 18407956
  Pfam: PF00324

2.A.3.10.11  Basic amino acid permease
  Example: Alp1 of Saccharomyces cerevisiae (P38971) [Yeast]
  Protein: ALP1 (P38971) - Basic amino-acid permease - Saccharomyces cerevisiae (strain ATCC 204508 / S288c) (Baker's yeast) - 12 TMS - Membrane / Multi-pass membrane protein
  PMIDs: 7941748, 8740425, 9169873, 10654085, 16847258
  Pfam: PF00324

2.A.3.10.12  Leucine sensor/transcription factor. Mutants hyper- and hyposensitive to inducer (Poulsen et al., 2008) suggest a sensor mechanism involving outward and inward facing conformations.
  Example: Ssy1 of Saccharomyces cerevisiae (Q03770) [Yeast]
  Substrates: leucine
  Protein: SSY1 (Q03770) - SPS-sensor component SSY1 - Saccharomyces cerevisiae (strain ATCC 204508 / S288c) (Baker's yeast) - 11 TMS - Cell membrane / Multi-pass membrane protein
  PMIDs: 9169867, 9489675, 9483800, 9891035, 10409731, 11154269, 11679080, 12073087, 12502738, 14555474, 16847258, 17984223
  Pfam: PF00324

2.A.3.10.13  Dicarboxylic amino acid permease
  Example: Dip5 of Saccharomyces cerevisiae (P53388) [Yeast]
  Substrates: aspartic acid, glutamic acid
  Protein: DIP5 (P53388) - Dicarboxylic amino acid permease - Saccharomyces cerevisiae (strain ATCC 204508 / S288c) (Baker's yeast) - 12 TMS - Membrane / Multi-pass membrane protein
  PMIDs: 9169875, 10654085, 11875433, 14562106, 15665377, 16847258, 18407956
  Pfam: PF00324

2.A.3.10.14  General amino acid permease with broad specificity, Agp3
  Example: Agp3 of Saccharomyces cerevisiae (P43548) [Yeast]
  Substrates: alpha-amino acid
  Protein: AGP3 (P43548) - General amino acid permease AGP3 - Saccharomyces cerevisiae (strain ATCC 204508 / S288c) (Baker's yeast) - 12 TMS - Membrane / Multi-pass membrane protein
  PMIDs: 7670463, 16847258
  Pfam: PF00324

2.A.3.10.15  S-adenosylmethionine uptake permease, SAM3 (also takes up polyamines, glutamate, lysine and the toxic S-adenosylmethionine analogue sinefungin) (Uemura et al., 2007; Zheng et al., 2007; Kashiwagi and Igarashi 2011).
  Example: SAM3 or Agp3 (YPL274w) of Saccharomyces cerevisiae (Q08986) [Yeast]
  Substrates: glutamate(2-), lysine, polyamine macromolecule, sinefungin, S-adenosyl-L-methionine
  Protein: SAM3 (Q08986) - S-adenosylmethionine permease SAM3 - Saccharomyces cerevisiae (strain ATCC 204508 / S288c) (Baker's yeast) - 12 TMS - Membrane / Multi-pass membrane protein
  PMIDs: 9169875, 10497160, 14562095, 14562106, 15665377, 16847258
  Pfam: PF00324

2.A.3.10.16  S-methylmethionine uptake permease, Mmp1
  Example: Mmp1 (YLL061w) of Saccharomyces cerevisiae (Q12372) [Yeast]
  Substrates: S-methyl-L-methionine
  Protein: MMP1 (Q12372) - S-methylmethionine permease 1 - Saccharomyces cerevisiae (strain ATCC 204508 / S288c) (Baker's yeast) - 12 TMS - Membrane / Multi-pass membrane protein
  PMIDs: 9169871, 10497160, 14562095, 16847258
  Pfam: PF00324

2.A.3.10.17  General amino acid uptake permease, GAP1
  Example: GAP1 of Hebeloma cylindrosporum (Q8J266) [Fungi]
  Substrates: alpha-amino acid
  Protein: Q8J266 - GAP1 - Hebeloma cylindrosporum - 12 TMS - Cell outer membrane / Multi-pass membrane protein
  PMIDs: 12297290
  Pfam: PF00324

2.A.3.10.18  The aromatic amino acid and leucine permease, ArlP (may be a general amino acid permease for neutral and basic [but not acidic] amino acids)
  Example: ArlP of Penicillium chrysogenum (Q8NKC4) [Fungi]
  Substrates: histidine, leucine, phenylalanine, tryptophan, tyrosine
  Protein: Q8NKC4 - ArlP - Penicillium chrysogenum - 13 TMS - Cell outer membrane / Multi-pass membrane protein
  Pfam: PF00324

2.A.3.10.19  The high affinity carnitine/polyamine (spermidine > putrescine)/carnitine), low affinity amino acid transporter, AGP2, of 596 aas and 12 TMSs (Aouida et al., 2005; Uemura et al., 2007). Loss of the yeast transporter Agp2 upregulates the pleiotropic drug-resistant pump Pdr5 (TC# 3.A.1.205.1) and confers resistance to the protein synthesis inhibitor, cycloheximide (Manzoor et al. 2024).
  Example: AGP2 of Saccharomyces cerevisiae (P38090) [Yeast]
  Substrates: polyamine macromolecule, alpha-amino acid
  Protein: AGP2 (P38090) - General amino acid permease AGP2 - Saccharomyces cerevisiae (strain ATCC 204508 / S288c) (Baker's yeast) - 12 TMS - Membrane / Multi-pass membrane protein
  PMIDs: 8091856, 7813418, 7954890, 10545096, 12132580, 16847258
  Pfam: PF00324

2.A.3.10.20  The high affinity basic amino acid (Arg, Lys, His) transporter, Can1 (Matijekova and Sychrova, 1997)
  Example: Can1 of Candida albicans (P43059) [Yeast]
  Substrates: lysine, arginine, histidine
  Protein: CAN1 (P43059) - Lysine/arginine permease - Candida albicans (strain WO-1) (Yeast) - 12 TMS - Membrane / Multi-pass membrane protein
  PMIDs: 7725800
  Pfam: PF00324

2.A.3.10.21  The basic amino acid (canavanine sensitivity) transporter, Cat1 (Aspuria and Tamanoi, 2008).
  Example: Cat1 of Schizosaccharomyces pombe (Q9URZ4) [Yeast]
  Substrates: lysine, arginine, histidine
  Protein: cat1 (Q9URZ4) - Cationic amino acid transporter 1 - Schizosaccharomyces pombe (strain 972 / ATCC 24843) (Fission yeast) - 12 TMS - Membrane / Multi-pass membrane protein
  PMIDs: 11859360, 18257517
  Pfam: PF00324

2.A.3.10.22  Arbuscular mycorrhizal fungal proline:H+ symporter, AAP1 (binds and probably transports nonpolar, hydrophobic amino acids) (Cappellazzo et al., 2008).
  Example: AAP1 of Glomus mosseae (Q2VQZ4) [Fungi]
  Substrates: hydron, methionine, L-isoleucine, glycine, alanine, proline, leucine, valine, phenylalanine, tryptophan
  Protein: Q2VQZ4 - Putative amino acid permease - Glomus mosseae - 12 TMS - Membrane / Multi-pass membrane protein
  PMIDs: 18344417
  Pfam: PF00324

2.A.3.10.23  Amino acid permease, GAP1. Transports Arg, Met, Leu and Phe (Kraidlova et al., 2011).
  Example: GAP1 of Candida albicans (Q5AG77) [Yeast]
  Substrates: methionine, arginine
  Protein: GAP1 (Q5AG77) - Amino-acid permease GAP1 - Candida albicans (strain SC5314 / ATCC MYA-2876) (Yeast) - 12 TMS
  PMIDs: 15123810, 12949183
  Pfam: PF00324

2.A.3.10.24  General amino and permease and transceptor, GAP2. Transports all amino acids including citruline and eight tested toxic amino acid derivatives (Kraidlova et al., 2011).
  Example: GAP2 of Candida albicans (Q59YT0) [Yeast]
  Substrates: citrulline, alpha-amino acid, amino acid derivative
  Protein: Q59YT0 - Potential general amino acid permease - Candida albicans (Yeast) - 12 TMS
  PMIDs: 15123810
  Pfam: PF00324

2.A.3.10.25  Arginine transporter, GAP4 (Kraidlova et al., 2011)
  Example: GAP4 of Candida albicans (Q59W33) [Yeast]
  Substrates: arginine
  Protein: GAP4 (Q59WB3) - S-adenosylmethionine permease GAP4 - Candida albicans (strain SC5314 / ATCC MYA-2876) (Yeast) - 12 TMS
  PMIDs: 15123810
  Pfam: PF00324

2.A.3.10.26  General amino acid porter, GAP6. Transports almost all amino acids tested except arginine and citruline (Kraidlova et al., 2011).
  Example: GAP6 of Candida albicans (Q59NZ6) [Yeast]
  Substrates: alpha-amino acid
  Protein: Q59NZ6 - Potential general amino acid permease - Candida albicans (Yeast) - 12 TMS
  PMIDs: 15123810
  Pfam: PF00324

2.A.3.10.27  Valine amino-acid permease (Branched-chain amino-acid permease 3)
  Example: BAP3 of Saccharomyces cerevisiae [Fungi]
  Substrates: valine
  Protein: BAP3 (P41815) - Valine amino-acid permease - Saccharomyces cerevisiae (strain ATCC 204508 / S288c) (Baker's yeast) - 12 TMS - Membrane / Multi-pass membrane protein
  PMIDs: 8200527, 9169867, 10467005, 10654085, 16847258
  Pfam: PF00324

2.A.3.10.28  Probable amino-acid permease Meu22 (Meiotic expression up-regulated protein 22)
  Example: Meu22 of Schizosaccharomyces pombe [Yeast]
  Substrates: alpha-amino acid
  Protein: meu22 (O60170) - Probable amino-acid permease meu22 - Schizosaccharomyces pombe (strain 972 / ATCC 24843) (Fission yeast) - 12 TMS - Membrane / Multi-pass membrane protein
  PMIDs: 11859360, 11376151
  Pfam: PF00324

Subfamily 2.A.3.11: The Aspartate/Glutamate Transporter (AGT) Family

2.A.3.11.1  The aspartate uptake permease, YveA (also transports L-aspartate hydroxamate and glutamate, and possibly asparagine and glutamine; Lorca et al., 2003)
  Example: YveA of Bacillus subtilis [Bacteria and archaea]
  Substrates: glutamate(2-), aspartate(2-)
  Protein: yveA (O07002) - Aspartate-proton symporter - Bacillus subtilis (strain 168) - 14 TMS - Cell membrane / Multi-pass membrane protein
  PMIDs: 9384377, 11739774, 12730183
  Pfam: PF00324

Subfamily 2.A.3.12: The Polyamine:H+ Symporter (PHS) Family

2.A.3.12.1  The plasma membrane polyamine (putrescine, spermidine):H+ uptake symporter, LmPOT1 (inhibited by pentamidine and protonophores) (Hasne and Ullmann, 2005; Zhang et al. 2022).
  Example: POT1 of Leishmania major (AAW52506) [Protozoans]
  Substrates: hydron, spermidine, putrescine
  Protein: AAT21 (Q5C8V6) - Polyamine transporter (Amino acid permease, putative) - Leishmania major - 12 TMS - Golgi apparatus membrane / Multi-pass membrane protein
  PMIDs: 15632173, 16020728
  Pfam: PF00324

2.A.3.12.2  The putriscene-cadaverine polyamine uptake porter, POT1.1 (613aas; 12-13 TMSs) Also called PAT12; transports paraquot as well as polyamines (Soysa et al. 2013; Fujita and Shinozaki 2014)
  Example: POT1.1 of Trypansosoma cruzi [Euglenozoa]
  Protein: B2CQQ7 - Polyamine transporter - Trypanosoma cruzi - 12 TMS

2.A.3.12.3  Plasma membrane polyamine/paraquot uptake transporter of 490 aas, RMV1. Also called PUT3 and LAT1. Mutations give rise to partial paraquot (a toxic common herbicide that generates superoxide and reactive oxygen species (ROS)) (Fujita and Shinozaki 2014).
  Example: RMV1 of Arabidopsis thaliana [Plants]
  Substrates: polyamine macromolecule
  Protein: RMV1 (Q9FFL1) - Polyamine transporter RMV1 - Arabidopsis thaliana (Mouse-ear cress) - 14 TMS - Cell membrane / Multi-pass membrane protein

2.A.3.12.4  Golgi polyamine/paraquot uptake transporter of 478 aas, LAT4. Also called PUT2 and PAR1. Mutations give rise to paraquot resistance (Par1) both in A. thaliana and in rice. Probably present in the chloroplast membrane (Fujita and Shinozaki 2014).
  Example: LAT4 of Arabidopsis thaliana [Plants]
  Substrates: polyamine macromolecule
  Protein: At3g13620 (Q9LHN7) - Probable polyamine transporter At3g13620 - Arabidopsis thaliana (Mouse-ear cress) - 14 TMS - Cell membrane / Multi-pass membrane protein

2.A.3.12.5  Spermidine-preferring polyamine transporter, PUT1 of 531 aas. Also transports paraquot (Fujita and Shinozaki 2014).
  Example: PUT1 of Oryza sativa [Plants]
  Substrates: polyamine macromolecule
  Protein: PUT1 (Q6Z8D0) - Polyamine transporter PUT1 - Oryza sativa subsp. japonica (Rice) - 12 TMS - Cell membrane / Multi-pass membrane protein

Subfamily 2.A.3.13: The Amino Acid Efflux (AAE) Family

2.A.3.13.1  The hydrophobic amino acid efflux transporter, YjeH (exports L-methionine and other neutral, hydrophobic amino acids such as Leu, Ile and Val; R. Figge, personal communication; Liu et al. 2015).
  Example: YjeH of E. coli (P39277) [Bacteria]
  Substrates: methionine
  Protein: yjeH (P39277) - L-methionine/branched-chain amino acid exporter YjeH - Escherichia coli (strain K12) - 11 TMS - Cell inner membrane / Multi-pass membrane protein
  PMIDs: 7610040, 9278503, 16738553, 15919996
  Pfam: PF00324

2.A.3.13.2  The Ceftriaxone resistance porter, YjeH (Hu et al. 2007).
  Example: YjeH of Salmonella enterica (serovar Typhimurium) (Q8ZKC0) [Proteobacteria]
  Substrates: ceftriaxone
  Protein: Q8ZKC0 - Putative transporter - Salmonella typhimurium - 10 TMS - Host membrane / Multi-pass membrane protein
  PMIDs: 11677609
  Pfam: PF00324

2.A.3.13.3  L-Leucine uptake porter, YjeH, of 426 aas and 11 or 12 TMSs (Deutschbauer et al. 2011).
  Example: YjeH of Shewanella oneidensis
  Substrates: L-leucine
  Protein: Q8E8U1 - L-leucine transporter YjeH - Shewanella oneidensis (strain MR-1) - 11 TMS

Subfamily 2.A.3.14: The Unknown APC-1 (U-APC1) Family

2.A.3.14.1  APC family member; Ala/Val/Leu-rich protein encoded within an operon that also encodes a 23S rRNA methyl transferase, RumA. Two half sized TrkA proteins are encoded within an operon that is divergently transcribed. Possibly, they regulate transport.
  Example: AVL-rich protein of Salinispora tropica (A4X503) [Bacteria]
  Protein: A4X503 - Putative uncharacterized protein - Salinispora tropica (strain ATCC BAA-916 / DSM 44818 / CNB-440) - 12 TMS

2.A.3.14.2  Uncharacterized transporter
  Example: Uncharacterized porter of Streptomyces coelicolor [Actinobacteria]
  Protein: O69917 - Putative integral membrane protein - Streptomyces coelicolor (strain ATCC BAA-471 / A3(2) / M145) - 12 TMS

2.A.3.14.3  APC protein with 610 aas and 12 TMSs. 77% identical to an orthologue in Weissella viridescens that serves as a receptor or uptake transporter for the two peptide bacteriocin, plantaricin JK (1.C.30.1.1) (Oppegård et al. 2016; Ekblad et al. 2017).
  Example: APC uptake porter of Weissella confusa
  Protein: H1X8H0 - APC family amino acid-polyamine-organocation transporter - Weissella confusa LBAE C39-2 - 12 TMS

Subfamily 2.A.3.15: The Unknown APC-2 (U-APC2) Family

2.A.3.15.1  Hypothetical transporter (H.T.) (442 aas; 13 TMSs)
  Example: H.T. of Picrophilus torridus (Q6L0Y3) [Archaea]
  Protein: Q6L0Y3 - Transporter - Picrophilus torridus (strain ATCC 700027 / DSM 9790 / JCM 10055 / NBRC 100828) - 13 TMS
  PMIDs: 15184674
  Pfam: PF00324

2.A.3.15.2  Cationic amino acid transporter, CAAT (462 aas; 12 TMSs)
  Example: CAAT of Thermoplasma acidophilum (Q9HJ13) [Archaea]
  Substrates: polar amino acid
  Protein: Q9HJ13 - Cationic amino acid transporter related protein - Thermoplasma acidophilum (strain ATCC 25905 / DSM 1728 / JCM 9062 / NBRC 15155 / AMRC-C165) - 12 TMS
  PMIDs: 11029001
  Pfam: PF00324

2.A.3.15.3  Amino acid permease (AAP) (417 aas; 12 TMSs)
  Example: AAP of Sulfolobus solfataricus (Q97YX9) [Archaea]
  Substrates: alpha-amino acid
  Protein: SSO_RS05770 (Q97YX9) - Amino acid permease related protein - Sulfolobus solfataricus (strain ATCC 35092 / DSM 1617 / JCM 11322 / P2) - 12 TMS
  PMIDs: 11427726
  Pfam: PF00324

2.A.3.15.4  Hypothetical protein (H.P.)
  Example: H.P. of Dictyostelium discoideum (Q54KK4) [Eukaryotes]
  Protein: DDB_G0287425 (Q54KK4) - Putative uncharacterized protein - Dictyostelium discoideum (Slime mold) - 12 TMS
  PMIDs: 15875012
  Pfam: PF00324

2.A.3.15.5  Uncharacterized transporter
  Example: Uncharacterized porter of Streptomyces coelicolor [Actinobacteria]
  Protein: Q9S269 - Putative amino acid permease - Streptomyces coelicolor (strain ATCC BAA-471 / A3(2) / M145) - 12 TMS